MNXR182759: TrnRxn_cpd30640

Reaction: magnesium dichloride hexahydrate (MNXM157663) [side 1] = magnesium dichloride hexahydrate (MNXM157663) [side 2]
Mass and charge balanced. Transport between compartments.

The same reaction in each source database:
- ModelSEED rxn39152 (TrnRxn_cpd30640): Magnesium chloride hexahydrate [inside] = Magnesium chloride hexahydrate [outside]
